L-histidine degradation into L-glutamate in Shewanella baltica (strain OS195)

Class: Amino-acid degradation

Sub-pathway: N-formimidoyl-L-glutamate from L-histidine
Step 2 of 3: Urocanate hydratase, gene hutU (Sbal195_0102), UniProt A9KV80, EC 4.2.1.49
  4-imidazolone-5-propanoate = trans-urocanate + H2O [RHEA:13101]
  Cofactors: NAD(+)
  Location: Cytoplasm
  Evidence for the pathway: by sequence model
Step 3 of 3: Imidazolonepropionase, gene hutI (Sbal195_0100), UniProt A9KV78, EC 3.5.2.7
  4-imidazolone-5-propanoate + H2O = N-formimidoyl-L-glutamate [RHEA:23660]
  Cofactors: Zn(2+), Fe(3+)
  Location: Cytoplasm
  Function: Catalyzes the hydrolytic cleavage of the carbon-nitrogen bond in imidazolone-5-propanoate to yield N-formimidoyl-L-glutamate. It is the third step in the universal histidine degradation pathway.
  Evidence for the pathway: by sequence model
